Pathways identified by IPA
Characterization of the transcriptome profiles related to globin gene switching during in vitro erythroid maturation. Biaoru Li, et al. BMC Genomics. 2012;13:153-153. PMC3353202, Figure 5

Pathways identified by IPA. Profile-1 genes were used for IPA. The A) Cdc42 and B) p38 MAPK signaling pathways identified for profile-1 genes are shown. The shaded symbols represent gene hits in the pathway and clear symbols representing other known genes in the signaling pathway (squares = cytokines, oval shape = transcription factors and triangle shape = kinases).
